Type: small molecule
Organism: Homo sapiens

Curated causal relations that act on it:
1. PTGS2 (Prostaglandin G/H synthase 2) up-regulates [this small molecule] by chemical modification.
  Evidence (PMID 11751058; Homo sapiens): Cox catalyzes two enzymatic activities;namely, the conversion of aa to the hydroperoxy endoperoxide pgg2, followed by its subsequent reduction to the labile product pgh2. Pgh2_ is the common substrate for a number of different cell-specific synthases, which convert pgh2_ to the individual pgs or tx, including pge2, pgi2_ (prostacyclin), pgd2, pgf2alfa, and txa2

Regulated entity: Prostacycline
Identifier: CID:159